Organism: Escherichia coli K-12 MG1655
EC: 4.2.1.6
General function: Involved in galactonate dehydratase activity
Specific function: Catalyzes the dehydration of D-galactonate to 2-keto-3- deoxy-D-galactonate

Reactions
Galactonic acid => Water + 2-dehydro-3-deoxy-D-galactonate + 2-Dehydro-3-deoxy-D-galactonate

Metabolites
2-Dehydro-3-deoxy-D-galactonate; D-Galactonate; Galactonic acid; Water

Gene Ontology
Function: catalytic activity
Process: cellular amino acid and derivative metabolic process; cellular amino acid catabolic process; cellular amino acid metabolic process; cellular metabolic process; metabolic process

References
PMID 9278503, PMID 7686882, PMID 211976, PMID 324806, PMID 16738553, PMID 16397293

Protein: D-galactonate dehydratase (dgoD, b4478, UniProt Q6BF17); also called GalD